Reaction: ATP + L-Phenylalanine <-> Diphosphate + (L-Phenyl)adenylate (SABIO-RK)
MetaNetX Reaction: MNXR172471

Aspergillus fumigatus: Acid--amino-acid ligases (peptide synthases) (EC 6.3.2), gliP (Q4WMJ7). Source: GliP, a multimodular nonribosomal peptide synthetase in Aspergillus fumigatus, makes the diketopiperazine scaffold of gliotoxin (PMID 17154540).
  - L-Phenylalanine + ATP => (L-Phenyl)adenylate + Diphosphate; rate law Michaelis-Menten; recombinant; pH 7.5, 22 °C; Km(L-Phenylalanine) 5.1e-05 ± 2e-06 M, kcat 1.853 ± 0.01 s^-1, concentration(L-Phenylalanine) 5e-05 to 0.017 M, concentration(unknown compound) 1e-07 M, concentration(ATP) 0.005 M